Equation: N-acetyl-D-glucosamine + O2 + H2O = N-acetyl-D-glucosaminate + H2O2 + H(+)
Left side:
- N-acetyl-D-glucosamine: CHEBI:506227; formula C8H15NO6, charge 0; SMILES CC(=O)N[C@H]1C(O)O[C@H](CO)[C@@H](O)[C@@H]1O
- O2 [dioxygen]: CHEBI:15379; formula O2, charge 0; SMILES O=O
- H2O [water]: CHEBI:15377; formula H2O, charge 0; SMILES O
Right side:
- N-acetyl-D-glucosaminate: CHEBI:38439; formula C8H14NO7, charge -1; SMILES CC(=O)N[C@@H](C(=O)[O-])[C@@H](O)[C@H](O)[C@H](O)CO
- H2O2 [hydrogen peroxide]: CHEBI:16240; formula H2O2, charge 0; SMILES OO
- H(+) [hydron]: CHEBI:15378; formula H, charge 1; SMILES [H+]
Reaction SMILES (left to right): CC(=O)N[C@H]1C(O)O[C@H](CO)[C@@H](O)[C@@H]1O.O=O.[H]O[H]>>CC(=O)N[C@@H](C(=O)[O-])[C@@H](O)[C@H](O)[C@H](O)CO.[H]OO[H].[H+]
Status: approved, chemically balanced.

Enzymes curated in Swiss-Prot (1 proteins, 1 organisms):
- Ralstonia solanacearum (strain UW551): RRSL_02030 (A3RXB7; experimental; PMID:34709726)

Literature: PMID:34709726

Enzyme classification: EC 1.1.3.29, N-acylhexosamine oxidase
Gene Ontology function: GO:0050122 N-acylhexosamine oxidase activity
Cross-references: MetaCyc N-ACYLHEXOSAMINE-OXIDASE-RXN; KEGG R01203
Comment: Published in: "Purification and properties of N-acyl-D-hexosamine oxidase from Pseudomonas sp 15-1." Horiuchi, T. Agric. Biol. Chem. 53 (1989) 361–368. DOI:10.1080/00021369.1989.10869298 https://www.tandfonline.com/doi/abs/10.1080/00021369.1989.10869298 Multistep reaction: Rhea:69504 + Rhea:69508
Rhea entry RHEA:13029.
